Pathway: fatty acid biosynthesis
Organism: Xylella fastidiosa (strain Temecula1 / ATCC 700964)

Class: Lipid metabolism

Member: Acyl carrier protein, gene acpP (PD_1502), UniProt P63449
  Location: Cytoplasm
  Function: Carrier of the growing fatty acid chain in fatty acid biosynthesis.
  Evidence for the pathway: by sequence model
Member: 3-hydroxydecanoyl-[acyl-carrier-protein] dehydratase, gene fabA (PD_1572), UniProt Q87B86, EC 4.2.1.59, 5.3.3.14
  a (3R)-hydroxyacyl-[ACP] = a (2E)-enoyl-[ACP] + H2O [RHEA:13097]
  (3R)-hydroxydecanoyl-[ACP] = (2E)-decenoyl-[ACP] + H2O [RHEA:41860]
  (2E)-decenoyl-[ACP] = (3Z)-decenoyl-[ACP] [RHEA:23568]
  Location: Cytoplasm
  Evidence for the pathway: by sequence model
Member: Beta-ketoacyl-[acyl-carrier-protein] synthase III, gene fabH (PD_1048), UniProt Q87CL7, EC 2.3.1.180
  malonyl-[ACP] + acetyl-CoA + H(+) = 3-oxobutanoyl-[ACP] + CO2 + CoA [RHEA:12080]
  Location: Cytoplasm
  Evidence for the pathway: by sequence model
Member: Enoyl-[acyl-carrier-protein] reductase [NADH], gene fabV (PD_1032), UniProt Q87CN3, EC 1.3.1.9
  a 2,3-saturated acyl-[ACP] + NAD(+) = a (2E)-enoyl-[ACP] + NADH + H(+) [RHEA:10240]
  Function: Involved in the final reduction of the elongation cycle of fatty acid synthesis (FAS II). Catalyzes the reduction of a carbon-carbon double bond in an enoyl moiety that is covalently linked to an acyl carrier protein (ACP).
  Evidence for the pathway: by sequence model
